Glycine regulon
Clostridium novyi NT, RegPrecise 3

Biological process: Glycine metabolism
Effector: Glycine
Regulator family: RF00504
Regulog: Glycine - Clostridiaceae
Regulator type: RNA regulatory element
Size: 1 genes in 1 operons
Method: comparative genomics reconstruction; positions are relative to the first gene's start codon

Regulated operons:
- glyP. Element: GATGAAGATAGCGGG... at -261 (score 32.8); TGGACGAGCCTCTGG... at -174 (score 66.3). Genes: glyP (NT01CX_2425): Sodium/glycine symporter GlyP.
